Type: protein
Organism: Homo sapiens

Curated causal relations that act on it:
- MAPK1 (Mitogen-activated protein kinase 1) up-regulates [this protein] by phosphorylation at Thr177 (TAEKRVAtPVDWKDG).
  Evidence (PMID 19140803; Homo sapiens, lung): These results show that the mapks can mediate phosphorylation of [this protein] at thr-177 with a consequent marked increase in its aipla(2) activity.

Regulated entity: PRDX6
Identifier: P30041
Protein name: Peroxiredoxin-6